Reaction catalysed:
- (2E,6E)-farnesyl diphosphate = (-)-germacrene D + diphosphate
Rhea reactions: (2E,6E)-farnesyl diphosphate = (-)-germacrene D + diphosphate (RHEA:12016)
Cofactors recorded on its proteins: Mg(2+) (9), Mn(2+) (3)
Pathways recorded on its proteins:
- Secondary metabolite biosynthesis; terpenoid biosynthesis (7)
- Secondary metabolite biosynthesis; geosmin biosynthesis (1)
- Sesquiterpene biosynthesis; germacradienol biosynthesis; germacradienol from farnesyl diphosphate (1)
- Sesquiterpene biosynthesis; germacrene D biosynthesis; germacrene D from farnesyl diphosphate (1)

Swiss-Prot proteins (9 in 8 organisms):
- Lavandula angustifolia (Lavender): GERDS (U3LVL5)
- Matricaria chamomilla var. recutita (German chamomile) (Chamomilla recutita): I6QPS5
- Ocimum basilicum (Sweet basil): GDS (Q5SBP6)
- Origanum vulgare (Wild marjoram): TPS3 (E2E2N8)
- Pogostemon cablin (Patchouli) (Mentha cablin): Q49SP4, Q49SP6
- Streptomyces coelicolor (strain ATCC BAA-471 / A3(2) / M145): cyc2 (Q9X839)
- Valeriana officinalis (Valerian) (Garden heliotrope): TPS1 (J9RLZ7)
- Vitis vinifera (Grape): VIT_19s0014g04930 (Q6Q3H3)

This is EC 4.2.3.75, (-)-germacrene D synthase.
Class: Lyases (EC 4.-.-.-) > Carbon-oxygen lyases (EC 4.2.-.-) > Acting on phosphates (EC 4.2.3.-)
Comments:
- In Solidago canadensis the biosynthesis results in the pro-R hydrogen at C-1 of the farnesy diphosphate ending up at C-11 of the (-)-germacrene D.
- With Streptomyces coelicolor the pro-S hydrogen at C-1 ends up at C-11 of the (-)-germacrene D.
- Formerly EC 4.2.3.n13.
